Pathway: L-histidine degradation into L-glutamate
Organism: Staphylococcus aureus (strain USA300 / TCH1516)

Class: Amino-acid degradation

Sub-pathway: N-formimidoyl-L-glutamate from L-histidine
Step 1 of 3: Histidine ammonia-lyase, gene hutH (USA300HOU_0008), UniProt A8YYT1, EC 4.3.1.3
  L-histidine = trans-urocanate + NH4(+) [RHEA:21232]
  Location: Cytoplasm
  Evidence for the pathway: by sequence model
Step 3 of 3: Imidazolonepropionase, gene hutI (USA300HOU_2310), UniProt A8Z519, EC 3.5.2.7
  4-imidazolone-5-propanoate + H2O = N-formimidoyl-L-glutamate [RHEA:23660]
  Cofactors: Zn(2+), Fe(3+)
  Location: Cytoplasm
  Function: Catalyzes the hydrolytic cleavage of the carbon-nitrogen bond in imidazolone-5-propanoate to yield N-formimidoyl-L-glutamate. It is the third step in the universal histidine degradation pathway.
  Evidence for the pathway: by sequence model

Sub-pathway: L-glutamate from N-formimidoyl-L-glutamate (hydrolase route)
Step 1 of 1: Formimidoylglutamase, gene hutG (USA300HOU_2314), UniProt A8Z523, EC 3.5.3.8
  N-formimidoyl-L-glutamate + H2O = formamide + L-glutamate [RHEA:22492]
  Cofactors: Mn(2+)
  Evidence for the pathway: by sequence model
